Cannabinol
organism not stated, Comparative Toxicogenomics Database, MeSH D002187

Cannabinol results in decreased expression of mRNA:
- IL6, TNF (PMID 15380375)

Interactions in context:
- Cannabinol results in decreased phosphorylation of and results in decreased degradation of NFKBIA protein (PMID 15380375)
